Caption: Schematic representation of the reactions in the properdin model. Properdin model is an expansion of the minimal model. The components and reactions from the minimal model, which do not bind properdin, are greyed out and simplified for better clarity. However, these reactions are modeled exactly as in the minimal model. Underlined components are subject to synthesis and degradation reactions, which are included in this model but excluded from the diagram for clarity. Reaction rate constants are indicated on the respective reaction arrows.
Paper: Correction to: Mathematical Modelling of Alternative Pathway of Complement System. Suruchi Bakshi, et al. Bull Math Biol. 2022;84(1):18. PMC9172817, F3
Pathway figure: Correction to: Mathematical Modelling of Alternative Pathway of Complement System
